Reaction: Scutellarein + UDP-D-glucuronate <-> UDP + Scutellarin (SABIO-RK)
MetaNetX Reaction: MNXR118502
Rhea Reaction: 28320 28321 28319 28318
MetaCyc Reaction: RXN-14058

Scutellaria baicalensis: baicalein 7-O-glucuronosyltransferase (EC 2.4.1.253), UBGAT-I (Q76MR7). Source: Purification and characterization of UDP-glucuronate: baicalein 7-O-glucuronosyltransferase from Scutellaria baicalensis Georgi. cell suspension cultures (PMID 10724177).
  Scutellarein + UDP-D-glucuronate => Scutellarin + UDP; rate law Michaelis-Menten; pH 7.5, 37 °C; Vmax 0.00029 ± 6.2e-05 katal l^-1, concentration(UDP-D-glucuronate) 0.0005 M, concentration(Scutellarein) 0 to 0.00016 M, Km(Scutellarein) 0.000109 ± 1.35e-05 M, Vmax/Km(Scutellarein) 2.67 katal M^-1 g^-1